The Triphenylphosphonium Cation-Tocopheryl (TPP) Polyethylene Glycol Succinate (TPGS) conjugate (TPP-TPGS) Family (TC 2.B.50)
============================================================

Transporter Classification Database family. Class 2: Electrochemical Potential-driven Transporters; subclass 2.B: Nonribosomally synthesized porters.

The Triphenylphosphonium Cation-Tocopheryl Polyethylene Glycol Succinate Conjugate (TPP-TPGS) Family Singh et al. 2019 have synthesized a nanocarrier using tocopheryl polyethylene glycol succinate (TPGS) conjugated to triphenylphosphonium cation" (TPP-TPGS) for improving the efficacy of doxorubicin (DOX). TPP has affinity for an elevated mitochondrial transmembrane potential gradient, which is usually high in cancer cells. Owing to its structural similarity to mitochondrially directed anticancer compounds of the "tocopheryl succinate" family, TPP-TPGS interferes with mitochondrial CII enzyme activity, increases intracellular oxidative stress, and induces apoptosis of breast cancer cells. TPP-TPGS inhibits the drug efflux transporter, P glycoprotein (PgP), which, along with greater cell uptake and inherent cytotoxic activity of TPP-TPGS, cumulatively results in a 3-fold increment in anticancer activity of DOX as well as greater induction of necroapoptosis and growth arrest. After intravenous administration in mice with breast cancer, DTPP-TPGS accumulated preferentially in tumor tissues, producing greater antitumor activity compared to DOX alone (Singh et al. 2019).